Left side:
- 2 x Fe(2+) [iron(2+)]: CHEBI:29033; formula Fe, charge 2; SMILES [Fe+2]
- 2 x H(+) [hydron]: CHEBI:15378; formula H, charge 1; SMILES [H+]
- H2O2 [hydrogen peroxide]: CHEBI:16240; formula H2O2, charge 0; SMILES OO
Right side:
- 2 x Fe(3+) [iron(3+)]: CHEBI:29034; formula Fe, charge 3; SMILES [Fe+3]
- 2 x H2O [water]: CHEBI:15377; formula H2O, charge 0; SMILES O
Reaction SMILES (left to right): [Fe+2].[Fe+2].[H]OO[H].[H+].[H+]>>[Fe+3].[Fe+3].[H]O[H].[H]O[H]
Status: approved, chemically balanced.

Enzymes curated in Swiss-Prot (90 proteins, 88 organisms):
- Bacillus subtilis (strain 168): efeB, Deferrochelatase (P39597; experimental; PMID:23764491)
- Acinetobacter baylyi (strain ATCC 33305 / BD413 / ADP1): dps, DNA protection during starvation protein (Q6FCX7; by sequence model)
- Agrobacterium fabrum (strain C58 / ATCC 33970) (Agrobacterium tumefaciens (strain C58)): dps, DNA protection during starvation protein (Q8UCK6)
- Bacillus anthracis: dps1, DNA protection during starvation protein 1 (Q8RPQ1); dps2, DNA protection during starvation protein 2 (Q8RPQ2)
- Brevibacillus brevis (Bacillus brevis): dps, DNA protection during starvation protein (P83695)
- Campylobacter jejuni subsp. jejuni serotype O:2 (strain ATCC 700819 / NCTC 11168): dps, DNA protection during starvation protein (Q0P891)
- Citrobacter freundii: dps, DNA protection during starvation protein (Q84AP1; by sequence model)
- Citrobacter koseri (strain ATCC BAA-895 / CDC 4225-83 / SGSC4696): dps, DNA protection during starvation protein (A8AIW9; by sequence model)
- Cronobacter sakazakii (strain ATCC BAA-894) (Enterobacter sakazakii): dps, DNA protection during starvation protein (A7MEY6; by sequence model)
- Deinococcus radiodurans (strain ATCC 13939 / DSM 20539 / JCM 16871 / CCUG 27074 / LMG 4051 / NBRC 15346 / NCIMB 9279 / VKM B-1422 / R1): dps1, DNA protection during starvation protein 1 (Q9RS64); dps2, DNA protection during starvation protein 2 (Q9RZN1)
- Enterobacter cloacae: dps, DNA protection during starvation protein (Q84FI1; by sequence model)
- Enterobacter sp. (strain 638): dps, DNA protection during starvation protein (A4W8F0; by sequence model)
- Erwinia tasmaniensis (strain DSM 17950 / CFBP 7177 / CIP 109463 / NCPPB 4357 / Et1/99): dps, DNA protection during starvation protein (B2VBZ3; by sequence model)
- Escherichia coli (strain 55989 / EAEC): dps, DNA protection during starvation protein (B7LC95; by sequence model)
- Escherichia coli (strain ATCC 8739 / DSM 1576 / NBRC 3972 / NCIMB 8545 / WDCM 00012 / Crooks): dps, DNA protection during starvation protein (B1IXF6; by sequence model)
- Escherichia coli (strain K12 / DH10B): dps, DNA protection during starvation protein (B1X7E2; by sequence model)
- Escherichia coli (strain K12 / MC4100 / BW2952): dps, DNA protection during starvation protein (C4ZXY4; by sequence model)
- Escherichia coli (strain K12): dps, DNA protection during starvation protein (P0ABT2)
- Escherichia coli (strain SE11): dps, DNA protection during starvation protein (B6I7W9; by sequence model)
- Escherichia coli (strain SMS-3-5 / SECEC): dps, DNA protection during starvation protein (B1LMA4; by sequence model)
- Escherichia coli (strain UTI89 / UPEC): dps, DNA protection during starvation protein (Q1REB2; by sequence model)
- Escherichia coli O127:H6 (strain E2348/69 / EPEC): dps, DNA protection during starvation protein (B7UM08; by sequence model)
- Escherichia coli O139:H28 (strain E24377A / ETEC): dps, DNA protection during starvation protein (A7ZJM7; by sequence model)
- Escherichia coli O157:H7: dps, DNA protection during starvation protein (P0ABT3)
- Escherichia coli O157:H7 (strain EC4115 / EHEC): dps, DNA protection during starvation protein (B5YSA4; by sequence model)
- Escherichia coli O17:K52:H18 (strain UMN026 / ExPEC): dps, DNA protection during starvation protein (B7NAB2; by sequence model)
- Escherichia coli O45:K1 (strain S88 / ExPEC): dps, DNA protection during starvation protein (B7MGS0; by sequence model)
- Escherichia coli O6:H1 (strain CFT073 / ATCC 700928 / UPEC): dps, DNA protection during starvation protein (Q8FJM0)
- Escherichia coli O6:K15:H31 (strain 536 / UPEC): dps, DNA protection during starvation protein (Q0TJN6; by sequence model)
- Escherichia coli O7:K1 (strain IAI39 / ExPEC): dps, DNA protection during starvation protein (B7NNP4; by sequence model)
- Escherichia coli O8 (strain IAI1): dps, DNA protection during starvation protein (B7M787; by sequence model)
- Escherichia coli O81 (strain ED1a): dps, DNA protection during starvation protein (B7MQR6; by sequence model)
- Escherichia coli O9:H4 (strain HS): dps, DNA protection during starvation protein (A7ZY70; by sequence model)
- Escherichia fergusonii (strain ATCC 35469 / DSM 13698 / CCUG 18766 / IAM 14443 / JCM 21226 / LMG 7866 / NBRC 102419 / NCTC 12128 / CDC 0568-73): dps, DNA protection during starvation protein (B7LMB6; by sequence model)
- Halobacterium salinarum (strain ATCC 700922 / JCM 11081 / NRC-1) (Halobacterium halobium): dps, DNA protection during starvation protein (Q9HMP7)
- Helicobacter pylori (strain ATCC 700392 / 26695) (Campylobacter pylori): dps, DNA protection during starvation protein (P43313)
- Helicobacter pylori (strain J99 / ATCC 700824) (Campylobacter pylori J99): dps, DNA protection during starvation protein (Q9ZMJ1)
- Klebsiella pneumoniae: dps, DNA protection during starvation protein (Q84FI0; by sequence model)
- Klebsiella pneumoniae subsp. pneumoniae (strain ATCC 700721 / MGH 78578): dps, DNA protection during starvation protein (A6T6Q6; by sequence model)
- Klebsiella variicola (strain 342) (Klebsiella pneumoniae): dps, DNA protection during starvation protein (B5XYT2; by sequence model)
- Kluyvera cryocrescens (Kluyvera citrophila): dps, DNA protection during starvation protein (Q6XZR0; by sequence model)
- Listeria innocua serovar 6a (strain ATCC BAA-680 / CLIP 11262): dps, DNA protection during starvation protein (P80725)
- Listeria monocytogenes serovar 1/2a (strain ATCC BAA-679 / EGD-e): dps, DNA protection during starvation protein (Q8Y8G1)
- Mycolicibacterium smegmatis (Mycobacterium smegmatis): dps, DNA protection during starvation protein (P0C558)
- Mycolicibacterium smegmatis (strain ATCC 700084 / mc(2)155) (Mycobacterium smegmatis): dps, DNA protection during starvation protein (A0R692)
- Pectobacterium atrosepticum (strain SCRI 1043 / ATCC BAA-672) (Erwinia carotovora subsp. atroseptica): dps, DNA protection during starvation protein (Q6D3H7; by sequence model)
- Pectobacterium carotovorum subsp. carotovorum (strain PC1): dps, DNA protection during starvation protein (C6DEE2; by sequence model)
- Proteus hauseri: dps, DNA protection during starvation protein (Q6Y1R6; by sequence model)
- Pyrococcus furiosus (strain ATCC 43587 / DSM 3638 / JCM 8422 / Vc1): dps, DNA protection during starvation protein (Q8U1L3)
- Saccharolobus solfataricus (strain ATCC 35092 / DSM 1617 / JCM 11322 / P2) (Sulfolobus solfataricus): dps, DNA protection during starvation protein (P95855)
- Salmonella agona (strain SL483): dps, DNA protection during starvation protein (B5F0B0; by sequence model)
- Salmonella arizonae (strain ATCC BAA-731 / CDC346-86 / RSK2980): dps, DNA protection during starvation protein (A9MIS0; by sequence model)
- Salmonella choleraesuis (strain SC-B67): dps, DNA protection during starvation protein (Q57RC9; by sequence model)
- Salmonella dublin (strain CT_02021853): dps, DNA protection during starvation protein (B5FP96; by sequence model)
- Salmonella enteritidis PT4 (strain P125109): dps, DNA protection during starvation protein (B5QXT6; by sequence model)
- Salmonella gallinarum (strain 287/91 / NCTC 13346): dps, DNA protection during starvation protein (B5R797; by sequence model)
- Salmonella heidelberg (strain SL476): dps, DNA protection during starvation protein (B4TC86; by sequence model)
- Salmonella newport (strain SL254): dps, DNA protection during starvation protein (B4T089; by sequence model)
- Salmonella paratyphi A (strain AKU_12601): dps, DNA protection during starvation protein (B5BBZ6; by sequence model)
- Salmonella paratyphi A (strain ATCC 9150 / SARB42): dps, DNA protection during starvation protein (Q5PG12; by sequence model)
- Salmonella paratyphi B (strain ATCC BAA-1250 / SPB7): dps, DNA protection during starvation protein (A9MST4; by sequence model)
- Salmonella paratyphi C (strain RKS4594): dps, DNA protection during starvation protein (C0PX17; by sequence model)
- Salmonella schwarzengrund (strain CVM19633): dps, DNA protection during starvation protein (B4TQX5; by sequence model)
- Salmonella typhi: dps, DNA protection during starvation protein (Q8XF78; by sequence model)
- Salmonella typhimurium (strain LT2 / SGSC1412 / ATCC 700720): dps, DNA protection during starvation protein (Q7CQV9; by sequence model)
- Serratia marcescens: dps, DNA protection during starvation protein (Q84AP0; by sequence model)
- Serratia proteamaculans (strain 568): dps, DNA protection during starvation protein (A8GBU5; by sequence model)
- Shigella boydii serotype 18 (strain CDC 3083-94 / BS512): dps, DNA protection during starvation protein (B2TVB6; by sequence model)
- Shigella boydii serotype 4 (strain Sb227): dps, DNA protection during starvation protein (Q323Y1; by sequence model)
- Shigella dysenteriae serotype 1 (strain Sd197): dps, DNA protection during starvation protein (Q32I91; by sequence model)
- Shigella flexneri: dps, DNA protection during starvation protein (P0ABT4)
- Shigella sonnei (strain Ss046): dps, DNA protection during starvation protein (Q3Z3X3; by sequence model)
- Sodalis glossinidius (strain morsitans): dps, DNA protection during starvation protein (Q2NUI3; by sequence model)
- Streptococcus mutans: dps, DNA protection during starvation protein (Q9KWH3)
- Streptococcus suis: dps, DNA protection during starvation protein (P0CB53)
- Streptococcus suis (strain P1/7): dps, DNA protection during starvation protein (C5VZF1)
- Synechococcus elongatus (strain ATCC 33912 / PCC 7942 / FACHB-805) (Anacystis nidulans R2): dps, DNA protection during starvation protein (Q55024)
- Synechocystis sp. (strain ATCC 27184 / PCC 6803 / Kazusa): mrgA, Protein MrgA (P73321; curator inference; PMID:19561120)
- Yersinia enterocolitica serotype O:8 / biotype 1B (strain NCTC 13174 / 8081): dps, DNA protection during starvation protein (A1JU34; by sequence model)
- Yersinia pestis: dps, DNA protection during starvation protein (Q7CJ65; by sequence model)
- Yersinia pestis (strain Pestoides F): dps, DNA protection during starvation protein (A4TLZ3; by sequence model)
- Yersinia pestis bv. Antiqua (strain Angola): dps, DNA protection during starvation protein (A9R6H6; by sequence model)
- Yersinia pestis bv. Antiqua (strain Antiqua): dps, DNA protection during starvation protein (Q1C6F4; by sequence model)
- Yersinia pestis bv. Antiqua (strain Nepal516): dps, DNA protection during starvation protein (Q1CHU6; by sequence model)
- Yersinia pseudotuberculosis serotype I (strain IP32953): dps, DNA protection during starvation protein (Q669E1; by sequence model)
- Yersinia pseudotuberculosis serotype IB (strain PB1/+): dps, DNA protection during starvation protein (B2K7Y0; by sequence model)
- Yersinia pseudotuberculosis serotype O:1b (strain IP 31758): dps, DNA protection during starvation protein (A7FGU7; by sequence model)
- Yersinia pseudotuberculosis serotype O:3 (strain YPIII): dps, DNA protection during starvation protein (B1JHA1; by sequence model)

Literature: PMID:12016214

These participants make up RHEA:48712: 2 Fe(2+) + H2O2 + 2 H(+) = 2 Fe(3+) + 2 H2O
